3-hydroxy-C14-CoA (cpd16769) in ModelSEED biochemistry

Formed in:
- H2O + trans-2-C14-CoA <=> 3-hydroxy-C14-CoA (rxn12959)
- NADPH + H+ + 3-keto-C14-CoA <=> NADP + 3-hydroxy-C14-CoA (rxn12999)
Consumed in:
- NAD + 3-hydroxy-C14-CoA <=> NADH + H+ + 3-keto-C14-CoA (rxn12967)
- 3-hydroxy-C14-CoA <=> trans-2-C14-CoA (rxn13163)